formaldehyde oxidation I (MetaCyc pathway; reactions matched in BKMS-react)

1. alpha-D-glucose 6-phosphate = beta-D-fructofuranose 6-phosphate
   enzyme: glucose-6-phosphate isomerase (EC 5.3.1.9) [Homo sapiens GPI; Mus musculus Gpi; Saccharomyces cerevisiae S288C PGI1; Escherichia coli K-12 pgi; Arabidopsis thaliana PGI1, PGIC; Bacillus subtilis subsp. subtilis str. 168 pgi]
   note: reversible; natural substrates
   ids: KEGG R02740; MetaCyc PGLUCISOM-RXN; BRENDA BR240
2. D-glucose 6-phosphate + NADP+ = 6-phospho-D-glucono-1,5-lactone + NADPH + H+
   enzyme: glucose-6-phosphate dehydrogenase [NAD(P)+] (EC 1.1.1.363) [Homo sapiens H6PD; Mus musculus H6pd]; glucose 1-dehydrogenase [NAD(P)+] (EC 1.1.1.47) [Homo sapiens H6PD; Mus musculus H6pd; Escherichia coli K-12 ygfF; Bacillus subtilis subsp. subtilis str. 168 ycdF, gdh]; glucose-6-phosphate dehydrogenase (NADP+) (EC 1.1.1.49) [Homo sapiens G6PD; Mus musculus G6pdx, G6pd2; Saccharomyces cerevisiae S288C ZWF1; Escherichia coli K-12 zwf; Arabidopsis thaliana G6PD1, G6PD2, G6PD3, G6PD5, G6PD6; Bacillus subtilis subsp. subtilis str. 168 zwf]
   note: natural substrates
   ids: KEGG R00835; MetaCyc GLU6PDEHYDROG-RXN,RXN-14819; SABIO-RK 1176,6509; BRENDA BR29312
3. D-arabino-hex-3-ulose 6-phosphate = D-ribulose 5-phosphate + formaldehyde
   enzyme: 3-hexulose-6-phosphate synthase (EC 4.1.2.43) [Bacillus subtilis subsp. subtilis str. 168 hxlA]
   note: natural substrates
   ids: KEGG R05338; MetaCyc R10-RXN; SABIO-RK 561; BRENDA BR48972
4. D-arabino-hex-3-ulose 6-phosphate = D-fructose 6-phosphate
   enzyme: 6-phospho-3-hexuloisomerase (EC 5.3.1.27) [Bacillus subtilis subsp. subtilis str. 168 hxlB]
   note: natural substrates
   ids: KEGG R05339; MetaCyc R12-RXN; SABIO-RK 560; BRENDA BR48975
5. 6-phospho-D-glucono-1,5-lactone + H2O = 6-phospho-D-gluconate
   enzyme: 6-phosphogluconolactonase (EC 3.1.1.31) [Homo sapiens PGLS, H6PD; Mus musculus Pgls, H6pd; Saccharomyces cerevisiae S288C SOL3, SOL4; Escherichia coli K-12 pgl; Arabidopsis thaliana PGL1, PGL2, PGL3, PGL4, PGL5; Bacillus subtilis subsp. subtilis str. 168 pgl]
   note: natural substrates
   ids: KEGG R02035; MetaCyc 6PGLUCONOLACT-RXN; SABIO-RK 109; BRENDA BR10654
6. 6-phospho-D-gluconate + NAD+ = D-ribulose 5-phosphate + CO2 + NADH + H+
   enzyme: phosphogluconate dehydrogenase (NAD+-dependent, decarboxylating) (EC 1.1.1.343) [Bacillus subtilis subsp. subtilis str. 168 gntZ]; phosphogluconate dehydrogenase [NAD(P)+-dependent, decarboxylating] (EC 1.1.1.351); phosphogluconate dehydrogenase (NADP+-dependent, decarboxylating) (EC 1.1.1.44) [Homo sapiens PGD; Mus musculus Pgd; Saccharomyces cerevisiae S288C GND1, GND2; Escherichia coli K-12 gnd; Arabidopsis thaliana PGD1, PGD2, PGD3; Bacillus subtilis subsp. subtilis str. 168 gndA]
   note: natural substrates
   ids: MetaCyc 6PGLUCONDEHYDROG-RXN_WOP,RXN-3341; SABIO-RK 9789; BRENDA BR50378
Gene names in square brackets are Swiss-Prot proteins with that EC number.